Organism: Pseudomonas aeruginosa PAO1
Location: Unknown
Specific function: sequence-specific DNA binding, DNA binding

Gene Ontology
Function: sequence-specific DNA binding; DNA binding

Protein: probable transcriptional regulator (PA0048)